Cobalamin regulon
Desulfohalobium retbaense DSM 5692, RegPrecise 3

Biological process: Cobalamin biosynthesis
Effector: Adenosylcobalamin
Regulator family: RF00174
Regulog: Cobalamin - Desulfovibrionales
Regulator type: RNA regulatory element
Size: 2 genes in 1 operons
Method: comparative genomics reconstruction; positions are relative to the first gene's start codon

Regulated operons:
Operon btuB-btuF
  Element: GTTGTATCCTGCCCC... at -302 (score 108.9)
  btuB (Dret_0028): Outer membrane vitamin B12 receptor BtuB
  btuF (Dret_0029): Vitamin B12 ABC transporter, B12-binding component BtuF
